Caption: Processing of APP by the secretases. a | In the nonamyloidogenic pathway, APP is first cleaved by α-secretase within the Aβ sequence, which releases the APPsα ectodomain. Further processing of the resulting carboxyl terminal by γ-secretase results in the release of the p3 fragment. b | The amyloidogenic pathway is initiated when β-secretase cleaves APP at the amino terminus of the Aβ peptide and releases the APPsβ ectodomain. Further processing of the resulting carboxy-terminal fragment by γ-secretase results in the release of Aβ. c | The amino acid residues where the various secretases cleave APP. Aβ and p3 fragments of differing lengths are produced by processing of APP at two different sites by γ-secretase. Abbreviations: Aβ, amyloid-β; APP, amyloid precursor protein; APPsα, soluble amyloid precursor protein-α; APPsβ, soluble amyloid precursor protein-β; C83, carboxy-terminal fragment 83; C59, carboxy-terminal fragment 59; C99, carboxy-terminal fragment 99.
Paper: The secretases: enzymes with therapeutic potential in Alzheimer disease. Bart De Strooper, et al. Nat Rev Neurol. ;6(2):99-107. PMC2879045, F1
Pathway figure: Processing of APP by the secretases
